Organism: Homo sapiens

Ligands in cell-cell communication lists:
- TGFB1 (Transforming growth factor beta-1 proprotein): listed by EMBRACE (via LIANA), LRdb, OmniPath ligrecextra, Ramilowski 2015, iTALK; putative; growth factor

Receptor: CD109
Protein name: CD109 antigen